Organism: Cordana terrestris (Pseudobotrytis terrestris)

Member: Terpene cyclase spdB, gene spdB, UniProt A0A2Z6E917, EC 4.2.3.-
  Location: Membrane; Multi-pass membrane protein
  Function: Terpene cyclase; part of the gene cluster that mediates the biosynthesis of the sesquiterpene sespendole, a specific inhibitor of lipid droplet synthesis in mouse macrophages (PubMed:29718548). Within the pathway, spdB catalyzes the cyclization of the FAD-dependent monooxygenase spdM produced epoxide to form prelecanindole (PubMed:29718548). The pathway begins with the farnesylindole synthetase PT1 domain of spdE that first condenses indole-3-glycerol phosphate with farnesyl pyrophosphate (FPP) to produce 3-farnesylindole. Epoxidation by the FAD-dependent monooxygenase spdM followed by cyclization by the terpene cyclase spdB then leads to prelecanindole. The cytochrome P450 monooxygenase spdQ and the oxidoredutase spdH then convert prelecanindole into lecanindole B. Subsequent prenylation by the prenyltransferase PT2 domain of spdE leads to 16,17-diprenyllecanindole B which is in turn converted into sespendole by the cytochrome P450 monooxygenase spdJ (PubMed:29718548).
  Evidence for the pathway: experimental (PMID:29718548)
Member: Multifunctional aromatic prenyl transferase spdE, gene spdE, UniProt A0A2Z6E9B9, EC 2.5.1.-
  Cofactors: Mg(2+)
  Function: Multifunctional aromatic prenyl transferase; part of the gene cluster that mediates the biosynthesis of the sesquiterpene sespendole, a specific inhibitor of lipid droplet synthesis in mouse macrophages (PubMed:29718548). Within the pathway, the farnesylindole synthetase PT1 domain of spdE catalyzes the first reaction by condensing indole-3-glycerol phosphate with farnesyl pyrophosphate (FPP) to produce 3-farnesylindole, whereas the prenyltransferase PT2 domain catalyzes the late step of prenylation of lecanindole B to produce 16,17-diprenyllecanindole B (PubMed:29718548). The pathway begins with the farnesylindole synthetase PT1 domain of spdE that first condenses indole-3-glycerol phosphate with farnesyl pyrophosphate (FPP) to produce 3-farnesylindole. Epoxidation by the FAD-dependent monooxygenase spdM followed by cyclization by the terpene cyclase spdB then leads to prelecanindole. The cytochrome P450 monooxygenase spdQ and the oxidoredutase spdH then convert prelecanindole into lecanindole B. Subsequent prenylation by the prenyltransferase PT2 domain of spdE leads to 16,17-diprenyllecanindole B which is in turn converted into sespendole by the cytochrome P450 monooxygenase spdJ (PubMed:29718548).
  Evidence for the pathway: experimental (PMID:29718548)
Member: Oxidoreductase spdH, gene spdH, UniProt A0A2Z6E914, EC 1.-.-.-
  Cofactors: FAD
  Function: Oxidoreductase; part of the gene cluster that mediates the biosynthesis of the sesquiterpene sespendole, a specific inhibitor of lipid droplet synthesis in mouse macrophages (PubMed:29718548). Within the pathway, spdH catalyzes the synthesis of lecanindole B via oxidation of the cytochrome P450 monooxygenase spdQ product (PubMed:29718548). The pathway begins with the farnesylindole synthetase PT1 domain of spdE that first condenses indole-3-glycerol phosphate with farnesyl pyrophosphate (FPP) to produce 3-farnesylindole. Epoxidation by the FAD-dependent monooxygenase spdM followed by cyclization by the terpene cyclase spdB then leads to prelecanindole. The cytochrome P450 monooxygenase spdQ and the oxidoredutase spdH then convert prelecanindole into lecanindole B. Subsequent prenylation by the prenyltransferase PT2 domain of spdE leads to 16,17-diprenyllecanindole B which is in turn converted into sespendole by the cytochrome P450 monooxygenase spdJ (PubMed:29718548).
  Evidence for the pathway: experimental (PMID:29718548)
Member: Cytochrome P450 monooxygenase spdJ, gene spdJ, UniProt A0A2Z6E9C0, EC 1.-.-.-
  Cofactors: heme
  Location: Membrane; Single-pass membrane protein
  Function: Cytochrome P450 monooxygenase; part of the gene cluster that mediates the biosynthesis of the sesquiterpene sespendole, a specific inhibitor of lipid droplet synthesis in mouse macrophages (PubMed:29718548). Within the pathway, spdJ catalyzes the last step and converts 16,17-diprenyllecanindole into sespendole (PubMed:29718548). The pathway begins with the farnesylindole synthetase PT1 domain of spdE that first condenses indole-3-glycerol phosphate with farnesyl pyrophosphate (FPP) to produce 3-farnesylindole. Epoxidation by the FAD-dependent monooxygenase spdM followed by cyclization by the terpene cyclase spdB then leads to prelecanindole. The cytochrome P450 monooxygenase spdQ and the oxidoredutase spdH then convert prelecanindole into lecanindole B. Subsequent prenylation by the prenyltransferase PT2 domain of spdE leads to 16,17-diprenyllecanindole B which is in turn converted into sespendole by the cytochrome P450 monooxygenase spdJ (PubMed:29718548).
  Evidence for the pathway: experimental (PMID:29718548)
Member: FAD-dependent monooxygenase spdM, gene spdM, UniProt A0A2Z6E8J6, EC 1.-.-.-
  Cofactors: FAD
  Function: FAD-dependent monooxygenase; part of the gene cluster that mediates the biosynthesis of the sesquiterpene sespendole, a specific inhibitor of lipid droplet synthesis in mouse macrophages (PubMed:29718548). Within the pathway, spdM catalyzes the epodixation of 3-farnesylindole that is required for cyclization by spdB to form prelecanindole (PubMed:29718548). The pathway begins with the farnesylindole synthetase PT1 domain of spdE that first condenses indole-3-glycerol phosphate with farnesyl pyrophosphate (FPP) to produce 3-farnesylindole. Epoxidation by the FAD-dependent monooxygenase spdM followed by cyclization by the terpene cyclase spdB then leads to prelecanindole. The cytochrome P450 monooxygenase spdQ and the oxidoredutase spdH then convert prelecanindole into lecanindole B. Subsequent prenylation by the prenyltransferase PT2 domain of spdE leads to 16,17-diprenyllecanindole B which is in turn converted into sespendole by the cytochrome P450 monooxygenase spdJ (PubMed:29718548).
  Evidence for the pathway: experimental (PMID:29718548)
Member: Cytochrome P450 monooxygenase spdQ, gene spdQ, UniProt A0A2Z6E8J2, EC 1.-.-.-
  Cofactors: heme
  Location: Membrane; Single-pass membrane protein
  Function: Cytochrome P450 monooxygenase; part of the gene cluster that mediates the biosynthesis of the sesquiterpene sespendole, a specific inhibitor of lipid droplet synthesis in mouse macrophages (PubMed:29718548). Within the pathway, spdQ catalyzes the hydroxylation of prelecanindole to provide the substrate for the oxidoreductase spdH for the formation of lecanindole B (PubMed:29718548). The pathway begins with the farnesylindole synthetase PT1 domain of spdE that first condenses indole-3-glycerol phosphate with farnesyl pyrophosphate (FPP) to produce 3-farnesylindole. Epoxidation by the FAD-dependent monooxygenase spdM followed by cyclization by the terpene cyclase spdB then leads to prelecanindole. The cytochrome P450 monooxygenase spdQ and the oxidoredutase spdH then convert prelecanindole into lecanindole B. Subsequent prenylation by the prenyltransferase PT2 domain of spdE leads to 16,17-diprenyllecanindole B which is in turn converted into sespendole by the cytochrome P450 monooxygenase spdJ (PubMed:29718548).
  Evidence for the pathway: experimental (PMID:29718548)

Pathway: Secondary metabolite biosynthesis in Cordana terrestris (Pseudobotrytis terrestris).
